Curated chemical-gene interactions, Comparative Toxicogenomics Database
Organism: Sus scrofa domesticus

Effects on cell and tissue processes:
- the compound results in decreased chordate embryonic development, in Oocytes (PMID 36084880)
- the compound results in increased detection of oxidative stress, in Oocytes (PMID 36084880)
- the compound results in increased mitochondrial depolarization, in Oocytes (PMID 36084880)
- the compound results in increased negative regulation of glutathione biosynthetic process, in Oocytes (PMID 36084880)
- the compound results in increased negative regulation of meiotic cell cycle process involved in oocyte maturation, in Oocytes (PMID 36084880)
- the compound results in increased positive regulation of apoptotic process, in Blastocyst (PMID 36084880)
- the compound results in increased positive regulation of autophagy, in Oocytes (PMID 36084880)
- the compound affects regulation of cumulus cell differentiation, in Oocytes (PMID 36084880)

Compound: Arsenic (MeSH D001151)
